Relations of Homo sapiens SERPINA2 in Comparative Toxicogenomics Database, through Pathway Commons

SERPINA2 is affected by N(alpha)-methyl-L-tryptophan [PMID 31054353]; S-(1,2-dichlorovinyl)-L-cysteine [PMID 35811015]; lipopolysaccharide [PMID 35811015].